Organism: Lactobacillus casei ATCC 334
Source: RegPrecise 3
Regulator type: RNA regulatory element
Size: 2 genes in 1 operons
Method: comparative genomics reconstruction; positions are relative to the first gene's start codon

Regulated operons:
Operon rplJ-rplL
  Element: TTTGTGATCATTCAC... at -156 (score 75.3)
  rplJ (LSEI_2273): 50S ribosomal protein L10
  rplL (LSEI_2272): LSU ribosomal protein L7/L12 (P1/P2)

Regulon: L10_leader regulon
Biological process: Ribosome biogenesis
Regulator family: RF00557
Regulog: L10_leader - Lactobacillaceae
